Reactions and enzymes of one metabolic pathway
1. isopenicillin N + H2O = 6-aminopenicillanate + L-2-aminoadipate
   enzyme: no enzyme assigned
   note: natural substrates
   ids: MetaCyc RXN-17061
2. penicillin G + phenoxyacetate = penicillin V + phenylacetate
   enzyme:  (EC 2.3.1)
   note: natural substrates
   ids: MetaCyc RXN-17100
3. 6-aminopenicillanate + phenylacetyl-CoA = penicillin G + coenzyme A + H+
   enzyme: isopenicillin-N N-acyltransferase (EC 2.3.1.164); no enzyme assigned
   note: natural substrates
   ids: MetaCyc RXN-17062; BRENDA BS289565
4. ATP + phenylacetate + CoA = AMP + diphosphate + phenylacetyl-CoA
   enzyme: medium-chain acyl-CoA ligase (EC 6.2.1.2) [Homo sapiens ACSM2A, ACSM2B, ACSF2, ACSL3, ACSL6, ACSM1, ACSM3, ACSM4, ACSM5, ACSM6; Mus musculus Acsf2, Acsl3, Acsl6, Acsm1, Acsm2, Acsm3, Acsm4, Acsm5; Arabidopsis thaliana AAE11, AAE7]; 4-hydroxybenzoate-CoA ligase (EC 6.2.1.27) [Arabidopsis thaliana 4CLL6]; phenylacetate-CoA ligase (EC 6.2.1.30) [Escherichia coli K-12 paaK]
   note: natural substrates
   ids: KEGG R02539; MetaCyc RXN-10819; SABIO-RK 2458; BRENDA BR48383
Gene names in square brackets are Swiss-Prot proteins with that EC number.

Pathway: penicillin G and penicillin V biosynthesis (MetaCyc pathway; reactions matched in BKMS-react)